# Marseillevirus putative nuclease
KEGG ortholog K27525

[Functional classification]
* KEGG Orthology (KO) > Not Included in Pathway or Brite > Unclassified: genetic information processing > Viral proteins
